Caffeine degradation pathway (EAWAG Biocatalysis/Biodegradation Database)

Caffeine (1,3,7-trimethylxanthine) is found naturally in coffee, tea and cocoa and used as a food and drug additive. When ingested by humans, caffeine stimulates the central nervous system, elevates blood pressure, increases metabolic rate, and acts as a diuretic (Higdon and Frei, 2006). Caffeine consumption may reduce the risk of Parkinson's disease. However, adverse reactions to caffeine consumption can include anxiety, insomnia, heart palpitations, abdominal pain, and nausea, and high caffeine intake has been linked with increased risk of osteoporosis and complications in pregnancy (Dash and Gummadi, 2006). Caffeine is also mildly addictive. Withdrawal symptoms can include headache, fatigue, depressed mood, difficulty concentrating, irritability, nausea, and muscle pain (Higdon and Frei, 2006).
Coffee pulp, a waste product produced during coffee processing, is a major pollutant in water bodies near coffee plants. Despite the fact that it is high in nutrients, it cannot be used as animal feed due to the high levels of caffeine and other unwanted compounds (Pandey et al., 2000). Solvents commonly used to produce caffeine-free products are either very expensive to use or toxic (Dash and Gummadi, 2006). However, a number of bacterial and fungal strains capable of degrading caffeine have been identified (Mazzafera, 2004).
There are multiple possible pathways depending on the genus, species and strain of organism degrading the caffeine. In the bacteria Psuedomonas putida and Serratia marcescens, the major pathway is through theobromine to 7-methylxanthine to xanthine (Mazzafera, 2004). Minor branches produce methyluric acids; it has been proposed that these degrade to uric acid (Dash and Gummadi, 2006), but this has not been confirmed. Another bacterial pathway, found in Rhodococcus and Klebsiella spp., requires oxidation to yield 1,3,7-trimethyluric acid (Madyastha and Sridhar, 1998). Caffeine can also be degraded via alternative pathways found in several fungal and one bacterial species.
Organisms known to start this pathway: Klebsiella spp.; Pseudomonas putida; Rhodococcus spp.; Serratia marcescens.

Reactions in order from the starting compound:
1. caffeine demethylase (EC 1.13.12.-): Caffeine (CN1C=NC2=C1C(=O)N(C)C(=O)N2C) + NAD(P)H + H+ + O2 => Theobromine (Cn1cnc2n(C)c(=O)[nH]c(=O)c12) + NAD(P)+ + H2O + CH2O; rule bt0243: N-substituted Amide to Amide + Aldehyde or Ketone; reference: Mazzafera P. Front Biosci (2004) 9: 1348-59.
2. caffeine demethylase (EC 1.13.12.-): Caffeine (CN1C=NC2=C1C(=O)N(C)C(=O)N2C) + NAD(P)H + H+ + O2 => Paraxanthine (Cn1cnc2[nH]c(=O)n(C)c(=O)c12) + NAD(P)+ + H2O + CH2O; rule bt0243: N-substituted Amide to Amide + Aldehyde or Ketone; reference: Mazzafera P. Front Biosci (2004) 9: 1348-59.
3. caffeine oxidase (EC 1.17.5.-): Caffeine (CN1C=NC2=C1C(=O)N(C)C(=O)N2C) + O2 + 2H+ + 2e- => 1,3,7-Trimethyluric acid (CN1c2[nH]c(=O)n(C)c2C(=O)N(C)C1=O) + H2O; rule bt0316: Xanthine derivative to Uric acid derivative; reference: Madyastha KM, Sridhar GR, Vadiraja BB, Madhavi YS. Biochem Biophys Res Commun (1999) 263(2): 460-4.
4. theobromine demethylase (EC 1.13.12.-): Theobromine (Cn1cnc2n(C)c(=O)[nH]c(=O)c12) + NAD(P)H + H+ + O2 => 7-Methylxanthine (Cn1cnc2[nH]c(=O)[nH]c(=O)c12) + NAD(P)+ + H2O + CH2O; rule bt0243: N-substituted Amide to Amide + Aldehyde or Ketone; reference: Mazzafera P. Front Biosci (2004) 9: 1348-59.
5. xanthine oxidase (EC 1.17.3.2): Theobromine (Cn1cnc2n(C)c(=O)[nH]c(=O)c12) + H2O + O2 => 3,7-Dimethyluric acid (Cn1c2[nH]c(=O)[nH]c2c(=O)n(C)c1=O) + H2O2; rule bt0316: Xanthine derivative to Uric acid derivative; reference: Mazzafera P. Front Biosci (2004) 9: 1348-59.
6. xanthine oxidase (EC 1.17.3.2): Paraxanthine (Cn1cnc2[nH]c(=O)n(C)c(=O)c12) + H2O + O2 => 1,7-Dimethyluric acid (Cn1c2c([nH]c1=O)[nH]c(=O)n(C)c2=O) + H2O2; rule bt0316: Xanthine derivative to Uric acid derivative; reference: Mazzafera P. Front Biosci (2004) 9: 1348-59.
7. paraxanthine demethylase (EC 1.13.12.-): Paraxanthine (Cn1cnc2[nH]c(=O)n(C)c(=O)c12) + 2H+ + 2e- + O2 => 7-Methylxanthine (Cn1cnc2[nH]c(=O)[nH]c(=O)c12) + H2O + CH2O; rule bt0243: N-substituted Amide to Amide + Aldehyde or Ketone; reference: Mazzafera P. Front Biosci (2004) 9: 1348-59.
8. urate oxidase (EC 1.7.3.3): 1,3,7-Trimethyluric acid (CN1c2[nH]c(=O)n(C)c2C(=O)N(C)C1=O) + O2 + H2O => 3,6,8-Trimethylallantoin (CNC(=O)N(C)C1NC(=O)N(C)C1=O) + H2O2 + CO2; via [1,3,7-trimethyl-8-hydroxyisourate]; reference: Madyastha KM, Sridhar GR. Biochem Biophys Res Commun (1998) 249(1): 178-81.
9. heteroxanthine demethylase (EC 1.14.13.128): 7-Methylxanthine (Cn1cnc2[nH]c(=O)[nH]c(=O)c12) + NAD(P)H + H+ + O2 => Xanthine (O=c1[nH]c2nc[nH]c2c(=O)[nH]1) + NAD(P)+ + H2O + CH2O; rule bt0063: tertiary Amine to secondary Amine + Aldehyde or Ketone; reference: Asano, Y., Komeda, T., & Yamada, H. (1993). Microbial Production of Theobromine from Caffeine. Bioscience, biotechnology, and biochemistry, 57(8), 1286-1289.
10. xanthine oxidase (EC 1.17.3.2): 7-Methylxanthine (Cn1cnc2[nH]c(=O)[nH]c(=O)c12) + H2O + O2 => 7-Methyluric acid (Cn1c2c([nH]c1=O)[nH]c(=O)[nH]c2=O) + H2O2; rule bt0316: Xanthine derivative to Uric acid derivative; reference: Mazzafera P. Front Biosci (2004) 9: 1348-59.
11. no enzyme named: 3,6,8-Trimethylallantoin (CNC(=O)N(C)C1NC(=O)N(C)C1=O) + 2H2O => Glyoxylate ([O-]C(=O)C=O) + N,N'-Dimethylurea (CNC(=O)NC) + N-Methylurea (CNC(N)=O) + H+; reference: Madyastha KM, Sridhar GR. Biochem Biophys Res Commun (1998) 249(1): 178-81.
Shares reactions with the pathways: Caffeine (fungal).

Text map:
                                         Caffeine                                                Caffeine
                                   Serratia marcescens                                       Rhodococcus spp.
                                   Pseudomonas putida                                        Klebsiella spp.
                                            |                                                       |
                                            |                                                       |
                                            |	                                                    |
                      +---------------------+---------------------+                                 |
                      |                                           |                                 |
                      | caffeine                                  | caffeine                        | caffeine
                      | demethylase                               | demethylase                     | oxidase
                      |                                           |                                 |
                      |                                           |                                 |
                      v                                           v                                 v
                 Theobromine                                 Paraxanthine                    1,3,7-Trimethyl-
                      |                                           |                             uric acid
                      |                                           |                                 |
                      |                                           |                                 |
                      |                                           |                                 |
             +--------+------------+              +---------------+-----------+                     |
             |                     |              |                           |                     |
             | xanthine            | theobromine  | paraxanthine              | xanthine            | urate
             | oxidase             | demethylase  | demethylase               | oxidase             | oxidase
             |                     |              |                           |                     |
             |                     |              |                           |                     |
             v                     v              v                           v                     v
       3,7-Dimethyl-               7-Methylxanthine                     1,7-Dimethyl-        3,6,8-Trimethyl-
         uric acid                        |                 	          uric acid             allantoin
                                          |                                                         |
                                          |                                                         |
                                          |                                                         |
                               +----------+----------+                                              |
                               |                     |                                              v
                               | xanthine            | heteroxanthine                               | A
                               | oxidase             | demethylase                                  |
                               |                     |                                              |
                               |                     |                                              |
                               v                     v                                              v
                           7-Methyl-              Xanthine                       N,N'-Dimethyl- + N-Methyl- + Glyoxylate
                           uric acid                 |                                urea          urea          |
                                                     |                                                            |
                                                     |                                                            |
                                                     |                                                            |
                                                     |                                                            |
                                                     v                                                            v
                                                Intermediary                                                 Intermediary
                                                 Metabolism                                                   Metabolism
                                                   (KEGG)                                                       (KEGG)